Candidate Homo sapiens genes, from OCR of the figure and alias matching: PPT1, FECH, ABCG2, UROS, PPOX, UROD

Caption: Scheme of the heme biosynthesis pathway and membrane transporters. ALA is synthesized from glycine and succinyl CoA endogenously or exogenously absorbed through PEPT-1. Protoporphyrin IX synthesized from ALA via enzymatic reactions, then catabolized to heme by FECH or eliminated through ABCG2. ABC, ATP-binding cassette; ALA, 5-aminolevulinic acid; ALAS, 5-aminolevulinic acid synthase; CPOX, coproporphyrinogen oxidase; FECH, ferrochelatase; PBGD, porphobilinogen deaminase; PBGS, porphobilinogen synthase; PEPT-1, oligopeptide transporter-1; PPOX, protoporphyrinogen IX oxidase; UROD, uroporphyrinogen III decarboxylase; UROS, uroporphyrinogen III synthase.
Paper: Oligopeptide Transporter-1 is Associated with Fluorescence Intensity of 5-Aminolevulinic Acid-Based Photodynamic Diagnosis in Pancreatic Cancer Cells. Hidehito Kinoshita, et al. Yonago Acta Med. 2020 Aug;63(3):154-162. PMC7435111, F1
Pathway figure: Scheme of the heme biosynthesis pathway and membrane transporters
